aroclor 1221
Oncorhynchus mykiss, Comparative Toxicogenomics Database, MeSH C032739

Interactions in context:
- aroclor 1221 binds to and results in increased activity of ESR1 protein (PMID 9460653)
